MTMR2: innate immunity interactions
Curated in InnateDB. Organism: Homo sapiens.

- SNTA1 physically interacts with MTMR2 (physical interaction). peptide array, PMID 15123239; unspecified method, PMID 15123239